UBX7 (SGD:S000000477)
GO-CAM causal activity model. Organism: Saccharomyces cerevisiae S288C.

Annotated activities:
- UBX7 acts in ubiquitin-dependent protein catabolic process [PMID 14755638]
- UBX7 acts in sporulation resulting in formation of a cellular spore [PMID 14755638]
- UBX7 has no recorded molecular function [GO_REF:0000015]
Other statements:
- UBX7 (located in endoplasmic reticulum) [PMID 14562095]
- UBX7 (located in nuclear envelope) [PMID 14755638]